ginsenoside Rb2
Mus musculus, Comparative Toxicogenomics Database, MeSH C048026

Ginsenoside Rb2 results in decreased secretion of protein:
- Lpl (PMID 8988629)

Ginsenoside Rb2 results in increased secretion of protein:
- Lpl (PMID 8988629)
